Curated chemical-gene interactions, Comparative Toxicogenomics Database
Organism: Mus musculus

The compound results in increased expression of mRNA:
- Adipoq, Cebpa, Fabp4, Pparg (PMID 22956630)

The compound results in decreased expression of mRNA:
- Esr1, Pgr, Prl8a2 (PMID 34101200)

The compound results in decreased expression of protein:
- Hoxa10, Mmp9 (PMID 34101200)

Effects on cell and tissue processes:
- the compound results in decreased cell growth, in Embryoid Bodies (PMID 36277366)
- the compound results in decreased cellular metabolic process, in Embryonic Stem Cells, Cell Line (PMID 36277366)
- the compound results in decreased cellular metabolic process, in 3T3 Cells (PMID 36277366)
- the compound results in decreased cellular metabolic process, in Embryoid Bodies (PMID 36277366)
- the compound results in decreased embryo implantation, in Endometrium (PMID 34101200)
- the compound results in increased positive regulation of estrogen secretion, in Endometrium (PMID 34101200)
- the compound results in increased positive regulation of progesterone secretion, in Endometrium (PMID 34101200)

Compound: ethyl-p-hydroxybenzoate (MeSH C012313)
